Hentriacontane (cpd05288) in ModelSEED biochemistry

formula C31H64, charge 0, mass 436.0; SMILES CCCCCCCCCCCCCCCCCCCCCCCCCCCCCCC; InChIKey IUJAMGNYPWYUPM-UHFFFAOYSA-N

Synonyms: n-hentriacontane; untriacontane

KEGG C08376; MetaCyc CPD-7937

Formed in:
- H+ + dotriacontanal <=> CO + Hentriacontane (rxn28931)
Consumed in:
- Hentriacontane <=> 15-hentriacontanol (rxn28941)
- Hentriacontane <=> 16-hentriacontanol (rxn28942)